CNGB1
Organism: Homo sapiens
Identifier: Q14028
Protein name: Cyclic nucleotide-gated channel beta-1

Regulation collected from pathway and interaction resources:
- Signalling regulators without a cited paper, each inhibits CNGB1: CALML6 [KEGG]; GNAT1, PDE6A, PDE6B, PDE6G [Wang]
- AR (Androgen receptor) regulates transcription of CNGB1 [HTRIdb; PMID 20610535]
- Binding partners, no direction known: CNGA1 [HINT, Wang; PMID 34699778]

Intercellular roles and location: adhesion, cell adhesion, intracellular, ion channel, plasma membrane, receptor, transmembrane, transmembrane predicted, transporter